# C2orf68
Organism: Homo sapiens
Identifier: Q2NKX9
Protein name: UPF0561 protein C2orf68

Regulation collected from pathway and interaction resources:
AR (Androgen receptor) regulates transcription of C2orf68 [HTRIdb; PMID 20610535]

Intercellular roles and location: intracellular